# cytochrome C-type biogenesis protein CcmH (ccmH, PA1482); also called cycL; ccl2

Organism: Pseudomonas aeruginosa PAO1
Location: Cytoplasmic Membrane
General function: generation of precursor metabolites and energy, cytochrome complex assembly

## Gene Ontology
Process: generation of precursor metabolites and energy; cytochrome complex assembly